beta-D-Galf-(1->3)-alpha-D-Gal-PP-Und (cpd47343) in ModelSEED biochemistry

formula C67H110O17P2, charge -2, mass 1249.543; SMILES C/C=C(/C)CC/C=C(/C)CC/C=C(/C)CC/C=C(/C)CC/C=C(/C)CC/C=C(/C)CC/C=C(/C)CC/C=C(/C)CC/C=C(\C)CC/C=C(\C)CC/C=C(\C)COP(=O)([O-])OP(=O)([O-])O[C@H]1O[C@H](CO)[C@H](O)[C@H](O[C@@H]2O[C@@H]([C@H](O)CO)[C@H](O)[C@H]2O)[C@H]1O; InChIKey PUWCPCUUPJPAMM-CIGVAZCKSA-L

Synonyms: beta-D-galactofuranosyl-(1->3)-alpha-D-galactosyl-diphosphoundecaprenol

MetaCyc CPD-23944

Formed in:
- UDP-D-galacto-1,4-furanose + alpha-D-Galactosyl-diphosphoundecaprenol <=> UDP + H+ + beta-D-Galf-(1->3)-alpha-D-Gal-PP-Und (rxn58575)
Consumed in:
- Acetyl-CoA + beta-D-Galf-(1->3)-alpha-D-Gal-PP-Und <=> CoA + 2-O-acetyl-beta-D-Galf-(1->3)-alpha-D-Gal-PP-Und (rxn59763)